Thiamine diphosphate biosynthesis in Brucella anthropi (strain ATCC 49188 / DSM 6882 / CCUG 24695 / JCM 21032 / LMG 3331 / NBRC 15819 / NCTC 12168 / Alc 37) (Ochrobactrum anthropi)

Class: Cofactor biosynthesis

Member: Thiazole synthase, gene thiG (Oant_0282), UniProt A6WVK9, EC 2.8.1.10
  [ThiS sulfur-carrier protein]-C-terminal-Gly-aminoethanethioate + 2-iminoacetate + 1-deoxy-D-xylulose 5-phosphate = [ThiS sulfur-carrier protein]-C-terminal Gly-Gly + 2-[(2R,5Z)-2-carboxy-4-methylthiazol-5(2H)-ylidene]ethyl phosphate + 2 H2O + H(+) [RHEA:26297]
  Location: Cytoplasm
  Evidence for the pathway: by sequence model
